(+)-valencene + reduced [NADPH--hemoprotein reductase] + O2 = alpha-nootkatol + oxidized [NADPH--hemoprotein reductase] + H2O + H(+)
Rhea reaction RHEA:57664

Left side:
- (+)-valencene: CHEBI:61700; formula C15H24, charge 0; SMILES C=C(C)[C@@H]1CCC2=CCC[C@@H](C)[C@]2(C)C1
- reduced [NADPH--hemoprotein reductase]: GENERIC:11964; reactive part FMNH2 (CHEBI:57618)
- O2 [dioxygen]: CHEBI:15379; formula O2, charge 0; SMILES O=O
Right side:
- alpha-nootkatol [α-nootkatol]: CHEBI:142043; formula C15H24O, charge 0; SMILES C=C(C)[C@@H]1CCC2=C[C@H](O)C[C@@H](C)[C@]2(C)C1
- oxidized [NADPH--hemoprotein reductase]: GENERIC:11965; reactive part FMN (CHEBI:58210)
- H2O [water]: CHEBI:15377; formula H2O, charge 0; SMILES O
- H(+) [hydron]: CHEBI:15378; formula H, charge 1; SMILES [H+]
Reaction SMILES (left to right): C=C(C)[C@@H]1CCC2=CCC[C@@H](C)[C@]2(C)C1.CC1=C(C)C=C2C(=C1)NC1=C(NC(=O)NC1=O)N2C[C@H](O)[C@H](O)[C@H](O)COP(=O)([O-])[O-].O=O>>C=C(C)[C@@H]1CCC2=C[C@H](O)C[C@@H](C)[C@]2(C)C1.CC1=C(C)C=C2C(=C1)/N=C1/C(=O)[N-]C(=O)N=C1N2C[C@H](O)[C@H](O)[C@H](O)COP(=O)([O-])[O-].[H]O[H].[H+]
Status: approved, chemically balanced.
Cross-references: MetaCyc RXN-19787
Comment: RHEA:57664 part-of RHEA:57660

Literature: PMID:17715131
